Type: chemical
Organism: Homo sapiens

Curated causal relations that act on it:
1. Mannose-1-phosphate guanyltransferase complex (complex: GMPPB, GMPPA) down-regulates the quantity of [this chemical] by chemical modification.
  Evidence (PMID 33986552; Homo sapiens): Here, we report the cryo-EM structures of human GMPPA-GMPPB complex, the protein machinery responsible for GDP-Man synthesis, in complex with GDP-Man or GTP. Unexpectedly, we find that the catalytically inactive subunit GMPPA displays a much higher affinity to GDP-Man than the active subunit GMPPB and, subsequently, inhibits the catalytic activity of GMPPB through a unique C-terminal loop of GMPPA.

Regulated entity: GTP(4-)
Identifier: CHEBI:37565